5-Hydroxybenzimidazole
KEGG compound C21764

Properties:
Formula: C7H6N2O
Exact mass: 134.0480
Mol weight: 134.14

Reactions:
Aminoimidazole ribotide + S-Adenosyl-L-methionine + Reduced acceptor <=> 5-Hydroxybenzimidazole + 5'-Deoxyadenosine + L-Methionine + Formate + Ammonia + Orthophosphate + Acceptor (R11919, EC 4.1.99.23)
S-Adenosyl-L-methionine + 5-Hydroxybenzimidazole <=> S-Adenosyl-L-homocysteine + 5-Methoxybenzimidazole (R12854, EC 2.1.1.405, 2.1.1.-)

Pathways:
Porphyrin metabolism (map00860)
Metabolic pathways (map01100)

Cross-references:
CAS: 41292-65-3
PubChem: 354264356
